Possible Homo sapiens genes, matched automatically to the figure's text: MAPK1, MAPK3, MAPK11, MAPK12, MAPK13, MAPK14, MAPK8, MAPK9, MAPK10, EPHB2, AR, PIK3CA, PIK3CB, PIK3CD, PIK3CG, PIK3R3, PIK3R4, PIK3R5, PIK3R6, PIK3R1, PIK3R2, SRC, FGR, FYN, YES1, PRRT2, PRKCA, PRKCB, PRKCD, PRKCE, PRKCG, PRKCH, PRKCI, PRKCQ, PRKCZ, PRKD3, KRAS, HRAS, NRAS

Caption: Potential relationship between the AR and MAPK/ERK signaling pathways. PI3K: phosphoinositide 3-kinase; Src: Src family kinase; RAS: Ras GTPase; PKC: protein kinase C.
Paper: MiR-942-3p as a Potential Prognostic Marker of Gastric Cancer Associated with AR and MAPK/ERK Signaling Pathway. Wenjia Liu, et al. Curr Issues Mol Biol. 2022 Sep;44(9):3835-3848. PMC9498168, F11
Pathway figure: MiR-942-3p as a Potential Prognostic Marker of Gastric Cancer Associated with AR and MAPK/ERK Signaling Pathway
